Ortholog: brefeldin A-inhibited guanine nucleotide-exchange protein 3
KEGG ortholog K17572
Symbol: ARFGEF3, KEPI

Functional classification
* KEGG Orthology (KO) > Brite Hierarchies > Protein families: metabolism > Protein phosphatases and associated proteins
* Protein phosphatases and associated proteins > Protein serine/threonine phosphatases > Phosphoprotein phosphatases (PPPs) > Protein phosphatase-1 > PP1-interacting proteins (PIPs)

Genes in model organisms
* Homo sapiens (human): ARFGEF3
* Mus musculus (house mouse): Arfgef3
* Drosophila melanogaster (fruit fly): CG5937
* Caenorhabditis elegans (nematode): Y106G6G.2
* Rattus norvegicus (rat): Arfgef3
* Danio rerio (zebrafish): arfgef3

Cross-references
* GO: 0005086

References
* Hendrickx A et al. Docking motif-guided mapping of the interactome of protein phosphatase-1. Chem Biol 16:365-71 (2009) PMID:19389623
